MNXR204565: reaction in the MetaNetX namespace

Reaction: alpha-D-galactose + D-galactosyl-N-acylsphingosine = Galabiosylceramide (d18:1/9Z-18:1) + H2O
Not balanced or not checked.
Compounds:
- alpha-D-galactose (MNXM1364486; chebi:28061), C6H12O6, charge 0, SMILES OC[C@H]1O[C@H](O)[C@H](O)[C@@H](O)[C@H]1O
- D-galactosyl-N-acylsphingosine (MNXM1560611; vmhM:galside_hs), C40H77NO8, charge 0, SMILES CCCCCCCCCCCCC/C=C/C(O)C(CO[C@@H]1O[C@H](CO)[C@H](O)[C@H](O)[C@H]1O)N=C(O)CCCCCCCCCCCCCCC
- Galabiosylceramide (d18:1/9Z-18:1) (MNXM54122; hmdb:HMDB0004832), C48H89NO13, charge 0, SMILES CCCCCCCC/C=C\CCCCCCCC(=O)NC(CO[C@@H]1O[C@H](CO)[C@H](O[C@H]2O[C@H](CO)[C@H](O)[C@H](O)[C@H]2O)[C@H](O)[C@H]1O)C(O)/C=C\CCCCCCCCCCCCC
- H2O (WATER; mnx:WATER), H2O, charge 0, SMILES [H]O[H]

The same reaction in each source database:
- VMH DGCGH: Water + Digalactosylceramide => D-Galactose + D-galactosyl-N-acylsphingosine
- VMH GLAl: Water + Digalactosylceramide => D-galactosyl-N-acylsphingosine + D-Galactose
